NDUFA13: innate immunity interactions
Curated in InnateDB. Organism: Homo sapiens.

- NOD2 physically interacts with NDUFA13 (physical interaction). two hybrid, PMID 15753091; anti tag coimmunoprecipitation, kidney cell line, PMID 15753091
- OLFM4 physically interacts with NDUFA13 (physical interaction). two hybrid, PMID 15059901; anti tag coimmunoprecipitation, kidney cell line, PMID 15059901